EC 1.14.13.8: flavin-containing monooxygenase (BRENDA) (part 9 of 14)

Function (continued):
- metabolism (the flavin monooxygenase FMO1 contributes to metabolism of anti-tumor triazoloacridinone C-1305 (5-[[3-(dimethylamino)propyl]amino]-8-hydroxy-6H-[1,2,3]triazolo[4,5,1-de]acridin-6-one) in liver microsomes); Rattus norvegicus [Fedejko-Kap 2011]
- metabolism (the flavin monooxygenase FMO1 contributes to metabolism of anti-tumor triazoloacridinone, C-1305 (5-[[3-(dimethylamino)propyl]amino]-8-hydroxy-6H-[1,2,3]triazolo[4,5,1-de]acridin-6-one), in liver microsomes and Hep-G2 cells); Homo sapiens [Fedejko-Kap 2011]
- physiological function (FMO catalyzes the oxidation at nucleophilic, heteroatom centers and is important for drug, xenobiotic, and endogenous substrate metabolism); Homo sapiens, Canis lupus familiaris [Lickteig 2009]
- physiological function (FMO3 plays an important role in kidney metabolism of xenobiotics containing sulfur and selenium atoms); Rattus norvegicus [Novick 2008]
- physiological function (flavin-containing monooxygenase 3 reduces endoplasmic reticulum stress in palmitate-treated hepatocytes. The enzyme can contribute to the regulation of glucose metabolism in the liver by reducing lipid-induced endoplasmic reticulum stress and the expression of phosphoenolpyruvate carboxykinase, independently of insulin signal transduction); Mus musculus, Homo sapiens [Liao 2016]
- physiological function (human FMO isozymes FMO1 and FMO3 are the most relevant to Phase I drug metabolism of all human isozymes. They are involved in the oxygenation of xenobiotics including drugs and pesticides); Homo sapiens [Cheropkina 2021]
- physiological function (human FMO3 protein exhibits marked individual variability in oxygenation activities, analysis of in vivo pharmacokinetics of itopride and trimethylamine-d9 and their N-oxygenated metabolites after co-administrations in humanized-liver mice, modeling of physiologically based pharmacokinetic (PBPK) and formation of models for itopride and its N-oxide consisting of receptor (gut), metabolizing (liver), and central compartments, overview); Homo sapiens [Shimizu 2021]
- physiological function (human flavin-containing monooxygenase 3 (FMO3) is a highly polymorphic membrane-bound, phase I drug metabolizing enzyme. Human FMO3 catalyzes the monooxygenation of nucleophilic heteroatom containing chemicals (drugs, pesticides, and xenobiotics) through an unusual mechanism of activation of molecular oxygen via a stable FAD intermediate in the absence of the bound substrate. This mechanism accounts for the broad substrate range as well as uncoupling of this enzyme, i.e. the wastage of electrons without oxygenation of the substrate leading to the formation of reactive oxygen species (ROS) such as the superoxide radical and hydrogen peroxide. FMO3 is the primary catalyst of benzydamine N-oxygenation with minimal contribution from cytochrome P450 enzymes and that N-oxygenation is the major pathway of benzydamine biotransformation in various species in vitro. FMO3 catalyzes the formation of tamoxifen N-oxide. Tamoxifen N-oxide represents a detoxification pathway, after the metabolic activation carried out by cytochrome P450 (tamoxifen alpha-hydroxylation) that leads to products capable of DNA adduction, with potentially significant toxicological consequences. Administered orally, sulindac is a prodrug which is reduced by the gut flora to the active sulfide form before absorption. In vivo, the sulfide form is re-oxidized to sulindac, the latter compound is relatively inactive compared to the sulfide form: this oxidation step leading from sulindac sulfide to sulindac is carried out by FMO3); Homo sapiens [Bortolussi 2021]
- physiological function (human flavin-containing monooxygenase 3 (hFMO3) is a drug-metabolizing enzyme capable of performing N- or S-oxidation using the C4a-hydroperoxy intermediate. Importance of the involvement of hFMO3 in the production of radicals in the endoplasmic reticulum); Homo sapiens [Catucci 2019]
- physiological function (human flavin-containing monooxygenases (hFMOs) comprise a family of five isoenzymes and are the second most important phase 1 drug-metabolizing enzymes after cytochromes P450. Its isoform 3 (hFMO3) is predominantly expressed in the liver where substrates containing nitrogen-, sulphur- and phosphorous-containing soft nucleophiles are transformed into more polar and excretable metabolites. Wild-type hFMO3 contributes to the metabolism of several important drugs such as ranitidine, cimetidine, tamoxifen, clozapine, benzydamine); Homo sapiens [Kim 2020]
- physiological function (the enzyme plays a role in sensing or responding to gut bacteria and is a regulator of body weight and of glucose disposal and insulin sensitivity); Mus musculus [Scott 2017]
- physiological function (the flavin-containing monooxygenase family of enzymes oxygenates nucleophilic xenobiotics and endogenous substances); Homo sapiens [Reddy 2010]
- physiological function (the formation of taurine from hypotaurine is catalyzed by an FMO in vivo, it is the terminal step of the biosynthetic pathway of taurine production from cysteine); Homo sapiens, Mus musculus [Veeravalli 2020]
- physiological function flavin-containing monooxygenases (FMOs) are a family of phase I enzymes involved in metabolism of numerous drugs (e.g. benzydamine, methimazole, and albendazole) and environmental toxicants (e.g. insecticides, fonfos, and aldicarb). Flavin-containing monooxygenase 5 (FMO5) is a phase I enzyme that plays an important role in xenobiotic metabolism. Analysis of the diurnal rhythms of Fmo5 expression and activity in mouse liver and of the potential roles of clock genes (Bmal1, Rev-erba, and E4bp4) in the generation of diurnal rhythms. Fmo5 mRNA and protein show robust diurnal rhythms, with peak values at zeitgeber time (ZT) 10/14 and trough values at ZT2/22 in mouse liver. Bmal1 (a known Rev-erba activator) activates Fmo5 transcription via direct binding to an E-box (21822/21816 bp) in the promoter, whereas E4bp4 (a known Rev-erba target gene) inhibits Fmo5 transcription by binding to two D-boxes (21726/21718 and 2804/2796 bp). In conclusion, circadian clock genes control diurnal expression of Fmo5 through transcriptional actions on E-box and D-box cis-elements. Circadian time-dependent in vivo activity of Fmo5, molecular mechanism for generation of rhythmic Fmo5 expression, detailed overview. Human FMO5 specifically catalyzes the formation of an oxidized metabolite (PTX-M) from PTX, also known as a Baeyer-Villiger oxidation reaction; Mus musculus [Chen 2019]
- physiological function role of human flavin-containing monooxygenase (FMO) 5 in the metabolism of (4-(6-methoxynaphthalen-2-yl)butan-2-one, NAB): Baeyer-Villiger oxidation in the activation of the intermediate metabolite, 3-hydroxy-nabumetone, to the active metabolite, 6-methoxy-2-naphthylacetic acid (6-MNA) in vitro. The reaction involves carbon-carbon cleavage catalyzed by the Baeyer-Villiger oxidation (BVO) of a carbonyl compound, the BVO substrate, such as a ketol, by FMO5. Further in vitro inhibition experiments show that multiple non-CYP enzymes are involved in the formation of 6-MNA from 3-OH-NAB in human hepatocytes. NAB is a substrate for CYP1A2, CYP3A4, and CYP2J2. In the extract obtained from 3-hydroxy-nabumetone (3-OH-NAB) by a combined incubation of recombinant human FMO5 and human liver S9; Homo sapiens [Matsumoto 2021]

Expression:
- isozyme Fmo1 is not affected by 2,3,7,8-tetrachlorodibenzo-p-dioxin exposure or castration in contrast to other Fmo isozymes, overview; Mus musculus [Novick 2010]
- no induction of FMO3 in Hepa-1 cells by 2,3,7,8-tetrachlorodibenzo-p-dioxin, DMSO, beta-naphthoflavon, 3,3',4,4',5-pentachlorobiphenyl, butylated hydroxyanisole, menadione, sulphoraphane, and tert-butylhydroquinone; Mus musculus [Celius 2010]
- analysis of the diurnal rhythms of Fmo5 expression and activity in mouse liver and of the potential roles of clock genes (Bmal1, Rev-erba, and E4bp4) in the generation of diurnal rhythms. Fmo5 mRNA and protein show robust diurnal rhythms, with peak values at zeitgeber time (ZT) 10/14 and trough values at ZT2/22 in mouse liver. Bmal1 (a known Rev-erba activator) activates Fmo5 transcription via direct binding to an E-box (21822/21816 bp) in the promoter, whereas E4bp4 (a known Rev-erba target gene) inhibits Fmo5 transcription by binding to two D-boxes (21726/21718 and 2804/2796 bp). In conclusion, circadian clock genes control diurnal expression of Fmo5 through transcriptional actions on E-box and D-box cis-elements (down-regulated); Mus musculus [Chen 2019]
- analysis of the diurnal rhythms of Fmo5 expression and activity in mouse liver and of the potential roles of clock genes (Bmal1, Rev-erba, and E4bp4) in the generation of diurnal rhythms. Fmo5 mRNA and protein show robust diurnal rhythms, with peak values at zeitgeber time (ZT) 10/14 and trough values at ZT2/22 in mouse liver. Bmal1 (a known Rev-erba activator) activates Fmo5 transcription via direct binding to an E-box (21822/21816 bp) in the promoter, whereas E4bp4 (a known Rev-erba target gene) inhibits Fmo5 transcription by binding to two D-boxes (21726/21718 and 2804/2796 bp). In conclusion, circadian clock genes control diurnal expression of Fmo5 through transcriptional actions on E-box and D-box cis-elements (up-regulated); Mus musculus [Chen 2019]
- down-regulated (bacterial lipopolysaccharides lead to enzyme downregulation in the liver, as well as posttranslationally S-nitrosylation by nitric oxide); Rattus norvegicus [Mitchell 2008]
- down-regulated (downregulation of FMO1 and FMO3 by glucocorticoids and progesterone); Oryctolagus cuniculus [Mitchell 2008]
- down-regulated (in female mice, testosterone plays a role in negative FMO regulation); Mus musculus [Mitchell 2008]
- down-regulated (isozyme expressions, especially of Fmo3, are downregulated by lipopolysaccharides or infection with Citrobacter rodentium in inflammation female C3H/HeOuJ mouse models, which is independent of Toll-like receptor 4, TLR4, overview); Mus musculus [Zhang 2009]
- up-regulated (8fold induction of FMO3 in liver by 3-methylcholanthrene. In Hepa-1 cells, 3-methylcholanthrene and benzo[a]pyrene induce FMO3 mRNA by about 30fold in an aryl hydrocarbon receptor-dependent manner. Aryl hydrocarbon receptor, AHR, dependent induction of FMO mRNAs in liver by 2,3,7,8-tetrachlorodibenzo-p-dioxin, but the potent AHR agonist, TCDD, does not induce FMO3 mRNA in Hepa-1 cells. Mechanism of FMO3 mRNA induction, overview); Mus musculus [Celius 2010]
- up-regulated (FMO3 expression in response to administration of the anti-schizophrenia drug olanzapine, allele frequencies and phenotypes, overview); Homo sapiens [Cashman 2008]
- up-regulated (induction by treatement of cells with cortisol and NaCl for 24 h, consistent with the reoccurrence cis-osmoregulatory and glucocorticoid response elements in the 5'-upstream sequence); Oncorhynchus mykiss [Rodriguez-Fuentes 2008]
- up-regulated (isozyme Fmo2 is induced by 2,3,7,8-tetrachlorodibenzo-p-dioxin exposure or castration, 5fold and 20fold, respectively); Mus musculus [Novick 2010]
- up-regulated (isozyme Fmo3 is induced by 2,3,7,8-tetrachlorodibenzo-p-dioxin exposure or castration, 130fold and 180fold, respectively); Mus musculus [Novick 2010]
- up-regulated (isozyme Fmo4 is induced by castration, but not by exposure to 2,3,7,8-tetrachlorodibenzo-p-dioxin); Mus musculus [Novick 2010]
- up-regulated (liver FMO1 is upregulated in diabetic mice); Mus musculus [Mitchell 2008]
- up-regulated (liver FMO1 is upregulated in diabetic rats); Rattus norvegicus [Mitchell 2008]
- up-regulated (the expression of both isoforms FMOGS-OX6 and FMOGS-OX7 is strongly induced by salicylic acid); Arabidopsis thaliana [Kong 2016]
- up-regulated (the expression of both isoforms FMOGS-OX6 and FMOGS-OX7 is strongly inhibited by methyl jasmonate. Abscisic acid promotes the expression of isoform FMOGS-OX6 significantly but does not affect isoform FMOGS-OX7 considerably); Arabidopsis thaliana [Kong 2016]
- up-regulated (tryptophan induces the enzyme); Persicaria tinctoria [Inoue 2021]

Localisation:
- cell wall; Mycobacterium tuberculosis [Saraav 2017]
- cytosol; Saccharomyces cerevisiae [Phillips 2008]
- endoplasmic reticulum; Homo sapiens [Hai 2009, Catucci 2019]
- membrane; Homo sapiens, Mus musculus, Sus scrofa [Yeung 2007, Catucci 2018, Veeravalli 2020, Hu 2018, Shimizu 2021]
- membrane (FMO3 is membrane-bound); Homo sapiens [Bortolussi 2021]
- membrane (associated); Oryctolagus cuniculus [Krueger 2006a]
- microsome; Sus scrofa, Squalus acanthias, Mus musculus, Rattus norvegicus, Homo sapiens, Camelus dromedarius, Oncorhynchus mykiss, Oryctolagus cuniculus, Canis lupus familiaris, Bos taurus, Macaca fascicularis [Wu 1995, Schlenk 1994, Wu 1994, Chiba 1988, Tsutsumi 2004, Reid 2004, Raza 2004, Schlenk 2004, Elfarra 2005, Rasooly 2007, Parte 2005, Furnes 2005, Krueger 2006b, Borbas 2006b, Vyas 2006, Koukouritaki 2007, Zhou 2006, Krueger 2005, Siddens 2008, Phillips 2007a, Kousba 2007, Yanni 2008, Zhang 2007, Phillips 2008, Mitchell 2008]
- microsome; further papers [Rodriguez-Fuentes 2008, Novick 2008, Francois 2009, Lickteig 2009, Novick 2009, Henderson 2008, Aktas 2009, Lee 2009, Novick 2010, Capolongo 2010, Celius 2010, Lang 1998, Fedejko-Kap 2011, Tanino 2017, Taniguchi-Takizawa 2015, El-Serafi 2017, Chen 2019, Hu 2018, Shimizu 2021, Taniguchi-Takizawa 2021, Matsumoto 2021]
- microsome (isozyme FMO3); Ovis aries [Demirdoegen 2005]
- microsome (membrane-bound); Homo sapiens [Reddy 2010]
- microsome (the highly hydrophobic FMO shows multiple internal sites of membrane association); Homo sapiens [Cashman 2005]
- nuclear envelope; Ovis aries [Demirdoegen 2005]
- smooth endoplasmic reticulum; Ovis aries [Demirdoegen 2005]
- soluble; Methylophaga aminisulfidivorans, Methylophaga sp. [Alfieri 2008, Rioz-Martinez 2011]

Source tissue:
- broad tissue distribution, overview; Homo sapiens [Phillips 2007a]
- differential expression of isozymes in tissues; Homo sapiens, Rattus norvegicus, Oryctolagus cuniculus [Elfarra 2005]
- no activity in fetal human liver, intestine, and kidney; Homo sapiens [Lang 1998]
- no expression of FMO3 in Hep-G2 cells, decreased hepatic nuclear factor HNF4alpha levels and DNA hypermethylation are the mechanisms suppressing Hep-G2 FMO3 expression; Homo sapiens [Klick 2008]
- not activity in brain A; Mus musculus [Chiba 1988]
- specific isozyme localization patterns, overview; Mus musculus, Homo sapiens [Novick 2009]
- the lung isozyme FMO2 is distinct from the liver isozyme in having high activity toward primary alkyl amines, restricted substrate specificity related to steric properties, resistance to detergent inhibition and enhanced thermal stability; Oryctolagus cuniculus [Krueger 2005]
- tissue-specific and devlopmental expression of FMO3, overview; Homo sapiens [Phillips 2007a]
- tissue-specific expression of FMO isozymes, quantitative expression analysis, overview; Mus musculus [Siddens 2008]
- tissue-specific expression of FMO1, overview; Homo sapiens [Phillips 2007a]
- tissue-specific expression of FMO2, overview; Homo sapiens [Phillips 2007a]
- tissue-specific expression of FMO5, overview, the enzyme is increased in ERalpha-positive tumors; Homo sapiens [Phillips 2007a]
- adipose; Rattus norvegicus [Krueger 2006b]
- astrocyte (prepared from forebrain of 1-day old Swiss Webster mice); Mus musculus [Di Monte 1991]
- blood vessel; Homo sapiens [Phillips 2007a]
- bone; Homo sapiens [Krueger 2006b]
- brain; Rattus norvegicus, Camelus dromedarius, Homo sapiens, Sus scrofa, Bos taurus, Oryctolagus cuniculus, Mus musculus [Kawaji 1995, Raza 2004, Krueger 2006b, Krueger 2005, Capolongo 2010, Veeravalli 2020]
- breast; Homo sapiens [Krueger 2006b]
- breast cancer cell; Homo sapiens [Krueger 2006b]
- calyx; Arabidopsis thaliana [Kong 2016]
- carpel; Arabidopsis thaliana [Kong 2016]
- cell culture (primary hepatic amd gill epithelial cells); Oncorhynchus mykiss [Rodriguez-Fuentes 2008]
- commercial preparation (recombinant enzymes expressed in insect cells); Homo sapiens [Reddy 2010]
- epidermis; Homo sapiens [Vyas 2006]
- epithelium; Oncorhynchus mykiss [Rodriguez-Fuentes 2008]
- flower; Eutrema halophilum [Gao 2009]
- gastrointestinal mucosa; Mus musculus [Scott 2017]
- gastrointestinal tract; Mus musculus [Scott 2017]
- gill; Oncorhynchus mykiss [Rodriguez-Fuentes 2008]
- heart; Rattus norvegicus [Krueger 2006b]
- Hep-G2 cell; Homo sapiens [Fedejko-Kap 2011, Liao 2016]
- HEPA 1-6 cell; Mus musculus [Chen 2019]
- Hepa-1 cell; Mus musculus [Celius 2010]
- Hepa-1c1c7 cell; Mus musculus [Celius 2010]
- hepatocyte; Oncorhynchus mykiss, Mus musculus, Homo sapiens [Rodriguez-Fuentes 2008, Celius 2010, Liao 2016, Matsumoto 2021]
- IHH cell; Homo sapiens [Liao 2016]
- intestine; Camelus dromedarius, Rattus norvegicus, Homo sapiens, Mus musculus [Raza 2004, Borbas 2006b, Phillips 2007a, Scott 2017]
- keratinocyte; Homo sapiens [Vyas 2006]
- kidney; Mus musculus, Rattus norvegicus, Oryctolagus cuniculus, Camelus dromedarius, Homo sapiens [Tynes 1985b, Chiba 1988, Raza 2004, Elfarra 2005, Furnes 2005, Krueger 2006b, Phillips 2007a, Novick 2008, Novick 2009]
- kidney (FMO1 is expressed primarily in the kidney and the fetal liver); Homo sapiens [Hai 2009]
- kidney (FMO1 shows low expression); Rattus norvegicus [Novick 2009]
- kidney (FMO3 is expressed in the renal collecting tubules, in renal medulla, and in renal glomerulus); Rattus norvegicus [Novick 2009]
- kidney (FMO4 is expressed in the renal collecting tubules, in renal medulla, and in renal glomerulus); Rattus norvegicus [Novick 2009]
- kidney (adult and fetal, high expression level of FMO1); Homo sapiens [Phillips 2008]
- kidney (expression of the FMO1 gene is not silenced postnatally in kidney); Homo sapiens [Shephard 2007]
- kidney (expression of the FMO1 gene is not silenced postnatally in liver and kidney); Mus musculus [Shephard 2007]
- kidney (isoform FMO1); Homo sapiens [Phillips 2017]
- kidney (isoforms FMO1 and FMO5); Mus musculus [Phillips 2017]
- kidney (most abundantly expressed); Macaca fascicularis [Uno 2013]
- kidney (no expression of FMO1, but of FMO4); Homo sapiens [Novick 2009]
- leaf; Arabidopsis thaliana [Koch 2006, Mishina 2006]
- leaf (in three-week-old Polygonum tinctorium specimens, the first leaves demonstrate higher levels of PtFMO expression than the subsequent leaves); Persicaria tinctoria [Inoue 2021]
- leaf (rosette leaf); Eutrema halophilum [Gao 2009]

References:
[Tynes 1985b] Tynes, R.E.; Hodgson, E. Catalytic activity and substrate specificity of the flavin-containing monooxygenase in microsomal systems: characterization of the hepatic, pulmonary and renal enzymes of the mouse, rabbit, and rat (1985), Arch. Biochem. Biophys., 240, 77-93.
[Wu 1995] Wu, R.F.; Ichikawa, Y. An essential lysyl residue (Lys208) in the substrate-binding site of porcine FAD-containing monooxygenase (1995), Eur. J. Biochem., 229, 749-753.
[Schlenk 1994] Schlenk, D.; Li-Schlenk, R. Characterization of liver flavin-containing monooxygenase of the dogfish shark (Squalus acanthias) and partial purification of liver flavin-containing monooxygenase of the silky shark (Carcharhinus falciformis) (1994), Comp. Biochem. Physiol. B, 109, 655-664.
[Kawaji 1995] Kawaji, A.; Miki, T.; Takabatake, E. Partial purification and substrate specificity of flavin-containing monooxygenase from rat brain microsomes (1995), Biol. Pharm. Bull., 18, 1657-1659.
[Wu 1994] Wu, R.F.; Ichikawa, Y. Characteristic properties and kinetic analysis with neurotoxins of porcine FAD-containing monooxygenase (1994), Biochim. Biophys. Acta, 1208, 204-210.
[Chiba 1988] Chiba, K.; Kubota, E.; Miyakawa, T.; Kato, Y.; Ishizaki, T. Characterization of hepatic microsomal metabolism as an in vivo detoxication pathway of 1-methyl-4-phenyl-1,2,3,6-tetrahydropyridine in mice (1988), J. Pharmacol. Exp. Ther., 246, 1108-1115.
[Di Monte 1991] Di Monte, D.A.; Wu, E.Y.; Irwin, I.; Delanney, L.E.; Langston, J.W. Biotransformation of 1-methyl-4-phenyl-1,2,3,6-tetrahydropyridine in primary cultures of mouse astrocytes (1991), J. Pharmacol. Exp. Ther., 258, 594-600.
[Tsutsumi 2004] Tsutsumi, H.; Katagi, M.; Nishikawa, M.; Tsuchihashi, H.; Kasuya, F.; Igarashi, K. In vitro confirmation of selegiline N-oxidation by flavin-containing monooxygenase in rat microsome using LC-ESI MS (2004), Biol. Pharm. Bull., 27, 1572-1575.
[Reid 2004] Reid, J.M.; Walker, D.L.; Miller, J.K.; Benson, L.M.; Tomlinson, A.J.; Naylor, S.; Blajeski, A.L.; LoRusso, P.M.; Ames, M.M. The metabolism of pyrazoloacridine (NSC 366140) by cytochromes P450 and flavin monooxygenase in human liver microsomes (2004), Clin. Cancer Res., 10, 1471-1480.
[Raza 2004] Raza, H.; Bhagwat, S.V.; John, A. Flavin-containing monooxygenase activity in camel tissues: comparison with rat and human liver enzymes (2004), Comp. Biochem. Physiol. C, 139, 289-293.
[Schlenk 2004] Schlenk, D.; Yeung, C.; Rettie, A. Unique monooxygenation pattern indicates novel flavin-containing monooxygenase in liver of rainbow trout (2004), Mar. Environ. Res., 58, 499-503.
[Krueger 2006a] Krueger, S.K.; Siddens, L.K.; Henderson, M.C.; VanDyke, J.E.; Karplus, P.A.; Pereira, C.B.; Williams, D.E. C-terminal truncation of rabbit flavin-containing monooxygenase isoform 2 enhances solubility (2006), Arch. Biochem. Biophys., 450, 149-156.
[Cashman 2005] Cashman, J.R. Some distinctions between flavin-containing and cytochrome P450 monooxygenases (2005), Biochem. Biophys. Res. Commun., 338, 599-604.
[Elfarra 2005] Elfarra, A.A.; Krause, R.J. Potential roles of flavin-containing monooxygenases in sulfoxidation reactions of L-methionine, N-acetyl-L-methionine and peptides containing L-methionine (2005), Biochim. Biophys. Acta, 1703, 183-189.
[Rasooly 2007] Rasooly, R.; Kelley, D.S.; Greg, J.; Mackey, B.E. Dietary trans 10, cis 12-conjugated linoleic acid reduces the expression of fatty acid oxidation and drug detoxification enzymes in mouse liver (2007), Br. J. Nutr., 97, 58-66.
[Demirdoegen 2005] Demirdoegen, B.C.; Adali, O. Characterization and modulation by drugs of sheep liver microsomal flavin monooxygenase activity (2005), Cell Biochem. Funct., 23, 245-251.
[Parte 2005] Parte, P.; Kupfer, D. Oxidation of tamoxifen by human flavin-containing monooxygenase (FMO) 1 and FMO3 to tamoxifen-N-oxide and its novel reduction back to tamoxifen by human cytochromes P450 and hemoglobin (2005), Drug Metab. Dispos., 33, 1446-1452.
[Furnes 2005] Furnes, B.; Schlenk, D. Extrahepatic metabolism of carbamate and organophosphate thioether compounds by the flavin-containing monooxygenase and cytochrome P450 systems (2005), Drug Metab. Dispos., 33, 214-218.
[Krueger 2006b] Krueger, S.K.; Vandyke, J.E.; Williams, D.E.; Hines, R.N. The role of flavin-containing monooxygenase (FMO) in the metabolism of tamoxifen and other tertiary amines (2006), Drug Metab. Rev., 38, 139-147.
[Borbas 2006b] Borbas, T.; Benko, B.; Dalmadi, B.; Szabo, I.; Tihanyi, K. Insulin in flavin-containing monooxygenase regulation. Flavin-containing monooxygenase and cytochrome P450 activities in experimental diabetes (2006), Eur. J. Pharm. Sci., 28, 51-58.
[Vyas 2006] Vyas, P.M.; Roychowdhury, S.; Koukouritaki, S.B.; Hines, R.N.; Krueger, S.K.; Williams, D.E.; Nauseef, W.M.; Svensson, C.K. Enzyme-mediated protein haptenation of dapsone and sulfamethoxazole in human keratinocytes: II. Expression and role of flavin-containing monooxygenases and peroxidases (2006), J. Pharmacol. Exp. Ther., 319, 497-505.
[Koukouritaki 2007] Koukouritaki, S.B.; Poch, M.T.; Henderson, M.C.; Siddens, L.K.; Krueger, S.K.; VanDyke, J.E.; Williams, D.E.; Pajewski, N.M.; Wang, T.; Hines, R.N. Identification and functional analysis of common human flavin-containing monooxygenase 3 genetic variants (2007), J. Pharmacol. Exp. Ther., 320, 266-273.
[Zhou 2006] Zhou, J.; Shephard, E.A. Mutation, polymorphism and perspectives for the future of human flavin-containing monooxygenase 3 (2006), Mutat. Res., 612, 165-171.
[Krueger 2005] Krueger, S.K.; Williams, D.E. Mammalian flavin-containing monooxygenases: structure/function, genetic polymorphisms and role in drug metabolism (2005), Pharmacol. Ther., 106, 357-387.
[Koch 2006] Koch, M.; Vorwerk, S.; Masur, C.; Sharifi-Sirchi, G.; Olivieri, N.; Schlaich, N.L. A role for a flavin-containing mono-oxygenase in resistance against microbial pathogens in Arabidopsis (2006), Plant J., 47, 629-639.
[Mishina 2006] Mishina, T.E.; Zeier, J. The Arabidopsis flavin-dependent monooxygenase FMO1 is an essential component of biologically induced systemic acquired resistance (2006), Plant Physiol., 141, 1666-1675.
[Yeung 2007] Yeung, C.K.; Adman, E.T.; Rettie, A.E. Functional characterization of genetic variants of human FMO3 associated with trimethylaminuria (2007), Arch. Biochem. Biophys., 464, 251-259.
[Shephard 2007] Shephard, E.A.; Chandan, P.; Stevanovic-Walker, M.; Edwards, M.; Phillips, I.R. Alternative promoters and repetitive DNA elements define the species-dependent tissue-specific expression of the FMO1 genes of human and mouse (2007), Biochem. J., 406, 491-499.
[Siddens 2008] Siddens, L.K.; Henderson, M.C.; Vandyke, J.E.; Williams, D.E.; Krueger, S.K. Characterization of mouse flavin-containing monooxygenase transcript levels in lung and liver, and activity of expressed isoforms (2008), Biochem. Pharmacol., 75, 570-579.
[Klick 2008] Klick, D.E.; Shadley, J.D.; Hines, R.N. Differential regulation of human hepatic flavin containing monooxygenase 3 (FMO3) by CCAAT/enhancer-binding protein beta (C/EBPbeta) liver inhibitory and liver activating proteins (2008), Biochem. Pharmacol., 76, 268-278.
[Phillips 2007a] Phillips, I.R.; Francois, A.A.; Shephard, E.A. The flavin-containing monooxygenases (FMOs): genetic variation and its consequences for the metabolism of therapeutic drugs (2007), Curr. Pharmacogenomics, 5, 292-313.
[Kousba 2007] Kousba, A.; Soll, R.; Yee, S.; Martin, M. Cyclic conversion of the novel Src kinase inhibitor [7-(2,6-dichloro-phenyl)-5-methyl-benzo[1,2,4]triazin-3-yl]-[4-(2-pyrrolidin-1-yl-ethoxy)-phenyl]-amine (TG100435) and Its N-oxide metabolite by flavin-containing monoxygenases and cytochrome P450 reduct (2007), Drug Metab. Dispos., 35, 2242-2251.
[Yanni 2008] Yanni, S.B.; Annaert, P.P.; Augustijns, P.; Bridges, A.; Gao, Y.; Benjamin, D.K.; Thakker, D.R. Role of flavin-containing monooxygenase in oxidative metabolism of voriconazole by human liver microsomes (2008), Drug Metab. Dispos., 36, 1119-1125.
[Zhang 2007] Zhang, J.; Cerny, M.A.; Lawson, M.; Mosadeghi, R.; Cashman, J.R. Functional activity of the mouse flavin-containing monooxygenase forms 1, 3, and 5 (2007), J. Biochem. Mol. Toxicol., 21, 206-215.
[Alfieri 2008] Alfieri, A.; Malito, E.; Orru, R.; Fraaije, M.W.; Mattevi, A. Revealing the moonlighting role of NADP in the structure of a flavin-containing monooxygenase (2008), Proc. Natl. Acad. Sci. USA, 105, 6572-6577.
[Phillips 2008] Phillips, I.R.; Shephard, E.A. Flavin-containing monooxygenases: mutations, disease and drug response (2008), Trends Pharmacol. Sci., 29, 294-301.
[Mitchell 2008] Mitchell, S. Flavin mono-oxygenase (FMO) - The other oxidase (2008), Curr. Drug Metab., 9, 280-284.
[Rodriguez-Fuentes 2008] Rodriguez-Fuentes, G.; Aparicio-Fabre, R.; Li, Q.; Schlenk, D. Osmotic regulation of a novel flavin-containing monooxygenase in primary cultured cells from rainbow trout (Oncorhynchus mykiss) (2008), Drug Metab. Dispos., 36, 1212-1217.
[Novick 2008] Novick, R.M.; Elfarra, A.A. Purification and characterization of flavin-containing monooxygenase isoform 3 from rat kidney microsomes (2008), Drug Metab. Dispos., 36, 2468-2474.
[Francois 2009] Francois, A.A.; Nishida, C.R.; de Montellano, P.R.; Phillips, I.R.; Shephard, E.A. Human flavin-containing monooxygenase 2.1 catalyzes oxygenation of the antitubercular drugs thiacetazone and ethionamide (2009), Drug Metab. Dispos., 37, 178-186.
[Lickteig 2009] Lickteig, A.J.; Riley, R.; Melton, R.J.; Reitz, B.A.; Fischer, H.D.; Stevens, J.C. Expression and characterization of functional dog flavin-containing monooxygenase 3 (2009), Drug Metab. Dispos., 37, 1987-1990.
[Zhang 2009] Zhang, J.; Chaluvadi, M.R.; Reddy, R.; Motika, M.S.; Richardson, T.A.; Cashman, J.R.; Morgan, E.T. Hepatic flavin-containing monooxygenase gene regulation in different mouse inflammation models (2009), Drug Metab. Dispos., 37, 462-468.
[Cashman 2008] Cashman, J.R.; Zhang, J.; Nelson, M.R.; Braun, A. Analysis of flavin-containing monooxygenase 3 genotype data in populations administered the anti-schizophrenia agent olanzapine (2008), Drug Metab. Lett., 2, 100-114.
[Hai 2009] Hai, X.; Adams, E.; Hoogmartens, J.; Van Schepdael, A. Enantioselective in-line and off-line CE methods for the kinetic study on cimetidine and its chiral metabolites with reference to flavin-containing monooxygenase genetic isoforms (2009), Electrophoresis, 30, 1248-1257.
[Novick 2009] Novick, R.M.; Mitzey, A.M.; Brownfield, M.S.; Elfarra, A.A. Differential localization of flavin-containing monooxygenase (FMO) isoforms 1, 3, and 4 in rat liver and kidney and evidence for expression of FMO4 in mouse, rat, and human liver and kidney microsomes (2009), J. Pharmacol. Exp. Ther., 329, 1148-1155.
[Gao 2009] Gao, Q.; Gao, F.; Wang, R.; Zhang, J. Molecular cloning, expression, and polyclonal antibody production of a novel flavin-containing monooxygenase from Thellungiella halophila (2009), Plant Mol. Biol. Rep., 27, 94-101.
[Henderson 2008] Henderson, M.C.; Siddens, L.K.; Morre, J.T.; Krueger, S.K.; Williams, D.E. Metabolism of the anti-tuberculosis drug ethionamide by mouse and human FMO1, FMO2 and FMO3 and mouse and human lung microsomes (2008), Toxicol. Appl. Pharmacol., 233, 420-427.
[Aktas 2009] Aktas, D.; Can Demirdögen, B.; Adali, O. Metabolism of methimazole by bovine liver microsomal flavine monooxygenase: modulation by imipramine and chlorpromazine, comparison with sheep enzyme (2009), Turk. J. Biochem., 34, 44-50.
[Lee 2009] Lee, S.K.; Kang, M.J.; Jin, C.; In, M.K.; Kim, D.H.; Yoo, H.H. Flavin-containing monooxygenase 1-catalysed N,N-dimethylamphetamine N-oxidation (2009), Xenobiotica, 39, 680-686.
[Novick 2010] Novick, R.; Vezina, C.; Elfarra, A. Isoform distinct time-, dose-, and castration-dependent alterations in flavin-containing monooxygenase expression in mouse liver after 2,3,7,8-tetrachlorodibenzo-p-dioxin treatment (2010), Biochem. Pharmacol., 79, 1345-1351.
[Reddy 2010] Reddy, R.R.; Ralph, E.C.; Motika, M.S.; Zhang, J.; Cashman, J.R. Characterization of human flavin-containing monooxygenase (FMO) 3 and FMO5 expressed as maltose-binding protein fusions (2010), Drug Metab. Dispos., 38, 2239-2245.
[Capolongo 2010] Capolongo, F.; Santi, A.; Anfossi, P.; Montesissa, C. Benzydamine as a useful substrate of hepatic flavin-containing monooxygenase activity in veterinary species (2010), J. Vet. Pharmacol. Ther., 33, 341-346.
[Rioz-Martinez 2011] Rioz-Martinez, A.; Kopacz, M.; de Gonzalo, G.; Torres Pazmino, D.E.; Gotor, V.; Fraaije, M.W. Exploring the biocatalytic scope of a bacterial flavin-containing monooxygenase (2011), Org. Biomol. Chem., 9, 1337-1341.
[Celius 2010] Celius, T.; Pansoy, A.; Matthews, J.; Okey, A.B.; Henderson, M.C.; Krueger, S.K.; Williams, D.E. Flavin-containing monooxygenase-3: induction by 3-methylcholanthrene and complex regulation by xenobiotic chemicals in hepatoma cells and mouse liver (2010), Toxicol. Appl. Pharmacol., 247, 60-69.
[Lang 1998] Lang, D.H.; Yeung, C.K.; Peter, R.M.; Ibarra, C.; Gasser, R.; Itagaki, K.; Philpot, R.M.; Rettie, A.E. Isoform specificity of trimethylamine N-oxygenation by human flavin-containing monooxygenase (FMO) and P450 enzymes: selective catalysis by FMO3 (1998), Biochem. Pharmacol., 56, 1005-1012.
[Fedejko-Kap 2011] Fedejko-Kap, B.; Niemira, M.; Radominska-Pandya, A.; Mazerska, Z. Flavin monooxygenases, FMO1 and FMO3, not cytochrome P450 isoenzymes, contribute to metabolism of anti-tumour triazoloacridinone, C-1305, in liver microsomes and HepG2 cells (2011), Xenobiotica, 41, 1044-1055.
[Uno 2013] Uno, Y.; Shimizu, M.; Yamazaki, H. Molecular and functional characterization of flavin-containing monooxygenases in cynomolgus macaque (2013), Biochem. Pharmacol., 85, 1837-1847.
[Saraav 2017] Saraav, I.; Pandey, K.; Misra, R.; Singh, S.; Sharma, M.; Sharma, S. Characterization of MymA protein as a flavin-containing monooxygenase and as a target of isoniazid (2017), Chem. Biol. Drug Des., 89, 152-160 .
[Tanino 2017] Tanino, T.; Bando, T.; Komada, A.; Nojiri, Y.; Okada, Y.; Ueda, Y.; Sakurai, E. Hepatic flavin-containing monooxygenase 3 enzyme suppressed by type 1 allergy-produced nitric oxide (2017), Drug Metab. Dispos., 45, 1189-1196 .
[Scott 2017] Scott, F.; Gonzalez Malagon, S.G.; OBrien, B.A.; Fennema, D.; Veeravalli, S.; Coveney, C.R.; Phillips, I.R.; Shephard, E.A. Identification of flavin-containing monooxygenase 5 (FMO5) as a regulator of glucose homeostasis and a potential sensor of gut bacteria (2017), Drug Metab. Dispos., 45, 982-989 .
[Taniguchi-Takizawa 2015] Taniguchi-Takizawa, T.; Shimizu, M.; Kume, T.; Yamazaki, H. Benzydamine N-oxygenation as an index for flavin-containing monooxygenase activity and benzydamine N-demethylation by cytochrome P450 enzymes in liver microsomes from rats, dogs, monkeys, and humans (2015), Drug Metab. Pharmacokinet., 30, 64-69 .
[Phillips 2017] Phillips, I.R.; Shephard, E.A. Drug metabolism by flavin-containing monooxygenases of human and mouse (2017), Expert. Opin. Drug Metab. Toxicol., 13, 167-181 .
[Kong 2016] Kong, W.; Li, J.; Yu, Q.; Cang, W.; Xu, R.; Wang, Y.; Ji, W. Two novel flavin-containing monooxygenases involved in biosynthesis of aliphatic glucosinolates (2016), Front. Plant Sci., 7, 1292 .
[Liao 2016] Liao, B.M.; McManus, S.A.; Hughes, W.E.; Schmitz-Peiffer, C. Flavin-containing monooxygenase 3 reduces endoplasmic reticulum stress in lipid-treated hepatocytes (2016), Mol. Endocrinol., 30, 417-428 .
[El-Serafi 2017] El-Serafi, I.; Terelius, Y.; Abedi-Valugerdi, M.; Naughton, S.; Saghafian, M.; Moshfegh, A.; Mattsson, J.; Potacova, Z.; Hassan, M. Flavin-containing monooxygenase 3 (FMO3) role in busulphan metabolic pathway (2017), PLoS ONE, 12, e0187294 .
[Bortolussi 2021] Bortolussi, S.; Catucci, G.; Gilardi, G.; Sadeghi, S.J. N- and S-oxygenation activity of truncated human flavin-containing monooxygenase 3 and its common polymorphic variants (2021), Arch. Biochem. Biophys., 697, 108663 .
[Catucci 2018] Catucci, G.; Bortolussi, S.; Rampolla, G.; Cusumano, D.; Gilardi, G.; Sadeghi, S.J. Flavin-containing monooxygenase 3 polymorphic variants significantly affect clearance of tamoxifen and clomiphene (2018), Basic Clin. Pharmacol. Toxicol., 123, 687-691 .
[Inoue 2021] Inoue, S.; Morita, R.; Minami, Y. An indigo-producing plant, Polygonum tinctorium, possesses a flavin-containing monooxygenase capable of oxidizing indole (2021), Biochem. Biophys. Res. Commun., 534, 199-205 .
[Cheropkina 2021] Cheropkina, H.; Catucci, G.; Marucco, A.; Fenoglio, I.; Gilardi, G.; Sadeghi, S. Human flavin-containing monooxygenase 1 and its long-sought hydroperoxyflavin intermediate (2021), Biochem. Pharmacol., 193, 114763 .
[Chen 2019] Chen, M.; Guan, B.; Xu, H.; Yu, F.; Zhang, T.; Wu, B. The molecular mechanism regulating diurnal rhythm of flavin-containing monooxygenase 5 in mouse liver (2019), Drug Metab. Dispos., 47, 1333-1342 .
[Veeravalli 2020] Veeravalli, S.; Phillips, I.R.; Freire, R.T.; Varshavi, D.; Everett, J.R.; Shephard, E.A. Flavin-containing monooxygenase 1 catalyzes the production of taurine from hypotaurine (2020), Drug Metab. Dispos., 48, 378-385 .
[Hu 2018] Hu, S.X. Hepatic flavin-containing monooxygenase and aldehyde oxidase activities in male domestic pigs at different ages (2018), Drug Metab. Lett., 12, 125-131 .
[Shimizu 2021] Shimizu, M.; Uehara, S.; Suemizu, H.; Yamazaki, H. In vivo drug interactions of itopride and trimethylamine mediated by flavin-containing monooxygenase 3 in humanized-liver mice (2021), Drug Metab. Pharmacokinet., 37, 100369 .
[Taniguchi-Takizawa 2021] Taniguchi-Takizawa, T.; Kato, N.; Shimizu, M.; Kume, T.; Yamazaki, H. Different substrate elimination rates of model drugs pH-dependently mediated by flavin-containing monooxygenases and cytochromes P450 in human liver microsomes (2021), Drug Metab. Pharmacokinet., 40, 100412 .
[Catucci 2019] Catucci, G.; Gao, C.; Rampolla, G.; Gilardi, G.; Sadeghi, S.J. Uncoupled human flavin-containing monooxygenase 3 releases superoxide radical in addition to hydrogen peroxide (2019), Free Radic. Biol. Med., 145, 250-255 .
[Kim 2020] Kim, J.; Lee, H.; Roh, Y.J.; Kim, H.U.; Shin, D.; Kim, S.; Son, J.; Lee, A.; Kim, M.; Park, J.; Hwang, S.Y.; Kim, K.; Lee, Y.K.; Jung, H.S.; Hwang, K.Y.; Lee, B.C. Structural and kinetic insights into flavin-containing monooxygenase and calponin-homology domains in human MICAL3 (2020), IUCrJ, 7, 90-99 .
[Matsumoto 2021] Matsumoto, K.; Hasegawa, T.; Ohara, K.; Kamei, T.; Koyanagi, J.; Akimoto, M. Role of human flavin-containing monooxygenase (FMO) 5 in the metabolism of nabumetone Baeyer-Villiger oxidation in the activation of the intermediate metabolite, 3-hydroxy nabumetone, to the active metabolite, 6-methoxy-2-naphthylacetic acid in vitro (2021), Xenobiotica, 51, 155-166 .